Curated chemical-gene interactions, Comparative Toxicogenomics Database
Organism: Bos taurus

The compound results in decreased stability of protein modified form:
- PAEP (PMID 12755705)

Interactions in context:
- Trehalose inhibits the reaction [the compound results in decreased stability of PAEP protein modified form] (PMID 12755705)

Compound: Guanidine (MeSH D019791)
